Ifitm5 (MGI:MGI:1934923)
GO-CAM causal activity model. Organism: Mus musculus.

Annotated activities:
- Ifitm5 acts causally upstream of or within multicellular organism development [author statement supported by traceable reference: PMID 11106657]
- Ifitm5 acts causally upstream of or within bone mineralization [mutant phenotype: PMID 18442316]
- Ifitm5 has no recorded molecular function [no data found: GO_REF:0000015]
Other statements:
- Ifitm5 (located in membrane) [author statement supported by traceable reference: PMID 11106657]
- Ifitm5 (located in plasma membrane) [sequence orthology: GO_REF:0000008]